# KCNQ1-AKAP9-PDE4D3(isoform 2) complex

Organism: Homo sapiens
Source: CORUM
Cell line: CHO cells
Purification: coimmunoprecipitation
Reference: PMID 19218243

PDE4D3 isoform, like protein kinase A and protein phosphatase 1, is recruited to the IKs channel via AKAP-9 and contributes to its critical regulation by cAMP (PMID:19218243). PDE4D3 (Q08499-2) is a splice variant of PDE4D.PDE4D3 isoform, but not PDE4D5 (Q08499-6) isoform, associates with AKAP-9 within IKs macromolecular complex (PMID:19218243).

Subunits (3):
- KCNQ1 (potassium voltage-gated channel subfamily Q member 1): Potassium voltage-gated channel subfamily KQT member 1
- PDE4D (phosphodiesterase 4D): 3',5'-cyclic-AMP phosphodiesterase 4D
- AKAP9 (A-kinase anchoring protein 9): A-kinase anchor protein 9

Functions: voltage-gated potassium channel activity
